Curated chemical-gene interactions, Comparative Toxicogenomics Database
Organism: Rattus norvegicus

The compound results in decreased activity of protein:
- Slc9a8 (PMID 18209477)

Interactions in context:
- the compound inhibits the reaction [[Phenylephrine results in increased activity of SLC9A1 protein] which results in increased transport of Calcium] (PMID 16236312)

Compound: 3-methylsulfonyl-4-piperidinobenzoyl guanidine (MeSH C074107)
